Type: synthetic organic

Targets:
5-HT1B receptor [HTR1B] (antagonist; pKi 7.5; human; PMID 10513577)
5-HT1B receptor [HTR1B] (antagonist, selective; pKB 7.4; human; PMID 11888546)

Ligand: GR-55562